Paraquat
Oreochromis niloticus, Comparative Toxicogenomics Database, MeSH D010269

Paraquat results in increased activity of protein:
- CYP1A (PMID 17009131)
